SBML model, repository KevinJChen/cellcollective: Mammalian Cell Cycle 2006

Publication: PMID 16873462

Motivation: To understand the behaviour of complex biological regulatory networks, a proper integration of molecular data into a full-fledge formal dynamical model is ultimately required. As most available data on regulatory interactions are qualitative, logical modelling offers an interesting framework to delineate the main dynamical properties of the underlying networks. Results: Transposing a generic model of the core network controlling the mammalian cell cycle into the logical framework, we compare different strategies to explore its dynamical properties. In particular, we assess the respective advantages and limits of synchronous versus asynchronous updating assumptions to delineate the asymptotical behaviour of regulatory networks. Furthermore, we propose several intermediate strategies to optimize the computation of asymptotical properties depending on available knowledge. Availability: The mammalian cell cycle model is available in a dedicated XML format (GINML) on our website, along with our logical simulation software GINsim (http://gin.univ-mrs.fr/GINsim). Higher resolution state transitions graphs are also found on this web site (Model Repository page).

Compartments: cytosol

Species
- UbcH10: symbol S_1; initial 0; levels 0-1. E2 ubiquitin conjugating enzyme UbcH10
- CycB: symbol S_2; initial 0; levels 0-1
- CycA: symbol S_3; initial 0; levels 0-1. cdk2/Cyclin A
- E2F: symbol S_4; initial 0; levels 0-1
- Cdh1: symbol S_5; initial 0; levels 0-1. PC/C activator protein CDH1 (Saccharomyces cerevisiae) UniProt ID: P53197
- CycD: symbol S_6; initial 0; levels 0-1. CycD here stands for the whole cdk4/6-Cyclin D complex.
- Rb: symbol S_7; initial 0; levels 0-1. Retinoblastoma 1 UniProt ID: P06400 Gene Name: RB1 Gene ID: 5925
- CycE: symbol S_8; initial 0; levels 0-1. cdk2/Cyclin E (in mammals)
- Cdc20: symbol S_9; initial 0; levels 0-1. APC/C activator protein CDC20 (Saccharomyces cerevisiae)
- p27: symbol S_10; initial 0; levels 0-1. cyclin-dependent kinase inhibitor 2B (CDKN2B) UniProt Accession ID: P42772 cyclin-dependent kinase inhibitor 1A (CDKN1A) UniProt Accession ID: Q6FI05 cyclin-dependent kinase inhibitor 1B (CDKN1B) UniProt

Logical rules
- UbcH10: level 1 if S_3 = 1 and not (S_5 = 1) or S_1 = 1 and (not (S_5 = 1) or S_5 = 1 and (S_9 = 1 or S_2 = 1 or S_3 = 1)) or S_9 = 1 and not (S_5 = 1) or S_2 = 1 and not (S_5 = 1) or not (S_9 = 1 or S_2 = 1 or S_5 = 1 or S_1 = 1 or S_3 = 1); otherwise 0
   inputs: Cdc20 (activates), CycB (activates), Cdh1 (dual effect), UbcH10 (activates), CycA (activates)
   Ubc has one negative regulator: Cdh1. This negative regulator can be overcome if Ubc is already active and one of its substrates, either Cdc20, CycA or CycB are active [1].
- CycB: level 1 if not (S_5 = 1 or S_9 = 1); otherwise 0
   inputs: Cdc20 (inhibits), Cdh1 (inhibits)
   CycB is active in absence of its negative regulators: Cdc20 and Cdh1 [1].
- CycA: level 1 if S_4 = 1 and not (S_7 = 1 or S_9 = 1 or S_5 = 1 and S_1 = 1) or S_3 = 1 and not (S_7 = 1 or S_9 = 1 or S_5 = 1 and S_1 = 1); otherwise 0
   inputs: Rb (inhibits), E2F (activates), Cdc20 (inhibits), Cdh1 (inhibits), UbcH10 (activates), CycA (activates)
   CycA is activated by itself, CycA, or E2F in the absence of its negative inhibitors. CycA's negative inhibitors are dominant over all positive regulators and are Cdc20, Rb, and a complex formed by Cdh1 and Ubc [1].
- E2F: level 1 if S_10 = 1 and not (S_7 = 1 or S_2 = 1) or not (S_7 = 1 or S_2 = 1 or S_10 = 1 or S_3 = 1); otherwise 0
   inputs: Rb (inhibits), CycB (inhibits), p27 (activates), CycA (inhibits)
   Rb, CycA and CycB are all negative regulators. p27 is a positive regulator and is dominant over CycA [1].
- Cdh1: level 1 if S_10 = 1 and not (S_2 = 1) or S_9 = 1 or not (S_9 = 1 or S_2 = 1 or S_10 = 1 or S_3 = 1); otherwise 0
   inputs: Cdc20 (activates), CycB (inhibits), p27 (activates), CycA (inhibits)
   The activity of Cdh1 requires the absence of CycB and CycA, which inhibit it by phosphorylation (Harper et al., 2002); Cdc20 further activates Cdh1. (Novak and Tyson,
- CycD: level 1 if S_6 = 1; otherwise 0
   inputs: CycD (activates)
   CycD activates itself and is in a constant "on" state in this model [1].
- Rb: level 1 if S_10 = 1 and not (S_6 = 1 or S_2 = 1) or not (S_2 = 1 or S_10 = 1 or S_8 = 1 or S_6 = 1 or S_3 = 1); otherwise 0
   inputs: CycB (inhibits), p27 (activates), CycE (inhibits), CycD (inhibits), CycA (inhibits)
   Rb can be activated by two system conditions: when none of the cyclin's (A, B, D & E) are active, or when p27 is active and not cyclin D or cyclin B. Cyclin D and cyclin B are dominant negative regulators over the positive regulator of p27 [1].
- CycE: level 1 if S_4 = 1 and not (S_7 = 1); otherwise 0
   inputs: Rb (inhibits), E2F (activates)
   CycE is activated by E2F and not Rb [1].
- Cdc20: level 1 if S_2 = 1; otherwise 0
   inputs: CycB (activates)
   CycB activates Cdc20
- p27: level 1 if S_10 = 1 and not (S_2 = 1 or S_6 = 1 or S_3 = 1 and S_8 = 1) or not (S_2 = 1 or S_10 = 1 or S_6 = 1 or S_3 = 1 or S_8 = 1); otherwise 0
   inputs: CycB (inhibits), p27 (activates), CycD (inhibits), CycA (inhibits), CycE (activates)
   p27 is active in the absence of the cyclins; when p27 is already present, it blocks the action of CycE or CycA (but not both of them) by sequestration (Coqueret, 2003).